Reaction: trans-1,2-dihydrobenzene-1,2-diol:NADP+ oxidoreductase
KEGG reaction R00814

## Equation
trans-1,2-Dihydrobenzene-1,2-diol + NADP+ <=> Catechol + NADPH + H+

## Compounds
* NADPH (C00005, C21H30N7O17P3)
* NADP+ (C00006, C21H29N7O17P3)
* H+ (C00080, H)
* Catechol (C00090, C6H6O2)
* trans-1,2-Dihydrobenzene-1,2-diol (C04221, C6H8O2)

## Substrate-product pairs
* NADPH / NADP+ (RC00001)
* Catechol / trans-1,2-Dihydrobenzene-1,2-diol (RC00386)

## Enzymes
* trans-1,2-dihydrobenzene-1,2-diol dehydrogenase (EC 1.3.1.20)

## Cross-references
* RHEA: 16732
